Organism: Homo sapiens
Type: enzyme
Location: Nucleus
General function: Involved in DNA-directed RNA polymerase activity
Specific function: DNA-dependent RNA polymerase catalyzes the transcription of DNA into RNA using the four ribonucleoside triphosphates as substrates. Specific peripheric component of RNA polymerase III which synthesizes small RNAs, such as 5S rRNA and tRNAs. Plays a key role in sensing and limiting infection by intracellular bacteria and DNA viruses. Acts as nuclear and cytosolic DNA sensor involved in innate immune response. Can sense non-self dsDNA that serves as template for transcription into dsRNA. The non-self RNA polymerase III transcripts, such as Epstein-Barr virus-encoded RNAs (EBERs) induce type I interferon and NF- Kappa-B through the RIG-I pathway (By similarity).
Domains: RNA_pol_Rpb7_N (PF03876), RNA_pol_Rbc25 (PF08292)

Reactions:
reaction R00435 (experimental data)
reaction R00441 (experimental data)
reaction R00442 (experimental data)
reaction R00443 (experimental data)

Pathways:
Cytosolic DNA-sensing pathway (map04623); Epstein-Barr virus infection (map05169); Purine metabolism (map00230); Pyrimidine metabolism (map00240); RNA polymerase (map03020)

Associated metabolites:
Cytidine triphosphate; Pyrophosphate; Uridine triphosphate; Adenosine triphosphate; Guanosine triphosphate; Phosphate

Gene Ontology:
Biological process: defense response to virus; innate immune response; termination of RNA polymerase III transcription; transcription elongation from RNA polymerase III promoter
Cellular component: DNA-directed RNA polymerase III complex; centrosome
Function: transferase activity, transferring phosphorus-containing groups; transferase activity; catalytic activity; binding; dna-directed rna polymerase activity; rna polymerase activity; nucleotidyltransferase activity; nucleic acid binding; dna binding
Molecular function: DNA-directed RNA polymerase activity; DNA binding
Process: cellular macromolecule biosynthetic process; transcription; metabolic process; macromolecule biosynthetic process; biosynthetic process

References:
PMID 15489334, PMID 10591208, PMID 15461802, PMID 11258795, PMID 12391170, PMID 19631370, PMID 19609254

Protein: DNA-directed RNA polymerase III subunit RPC8 (gene POLR3H, UniProt Q9Y535, HMDBP00760); also called DNA-directed RNA polymerase III subunit H, RNA polymerase III subunit 22.9 kDa subunit, RNA polymerase III subunit C8, RPC22.9